LHRH, N-acetyl-(4-chlorophenylalanyl)(1)-(4-chlorophenylalanyl)(2)-tryptophyl(3)-arginyl(6)-alanine(10)-
Macaca, Comparative Toxicogenomics Database, MeSH C042691

LHRH, N-acetyl-(4-chlorophenylalanyl)(1)-(4-chlorophenylalanyl)(2)-tryptophyl(3)-arginyl(6)-alanine(10)- results in decreased expression of protein:
- LHB (PMID 3882872)

Interactions in context:
- LHRH, N-acetyl-(4-chlorophenylalanyl)(1)-(4-chlorophenylalanyl)(2)-tryptophyl(3)-arginyl(6)-alanine(10)- inhibits the reaction [GNRH1 protein results in increased abundance of Testosterone] (PMID 3882872)
- LHRH, N-acetyl-(4-chlorophenylalanyl)(1)-(4-chlorophenylalanyl)(2)-tryptophyl(3)-arginyl(6)-alanine(10)- inhibits the reaction [GNRH1 protein results in increased expression of LHB protein] (PMID 3882872)

Effects on cell and tissue processes:
- LHRH, N-acetyl-(4-chlorophenylalanyl)(1)-(4-chlorophenylalanyl)(2)-tryptophyl(3)-arginyl(6)-alanine(10)- results in decreased regulation of organ growth, in Testis (PMID 3882872)
- LHRH, N-acetyl-(4-chlorophenylalanyl)(1)-(4-chlorophenylalanyl)(2)-tryptophyl(3)-arginyl(6)-alanine(10)- results in decreased spermatogenesis, in Semen (PMID 3882872)
